Target: PCDHB7
Organism: Homo sapiens
Identifier: Q9Y5E2
Protein name: Protocadherin beta-7

Regulation collected from pathway and interaction resources:
PCDHB7 (Protocadherin beta-7) acts on PCDHB7 [CellChatDB; PMID 32694982, 35253643]
CNTN1 (Contactin-1) acts on PCDHB7 [Cellinker; PMID 32589946]

Intercellular roles and location: adhesion, cell adhesion, cell surface, cell surface ligand, extracellular, intracellular, plasma membrane, plasma membrane transmembrane, receptor, transmembrane, transmembrane predicted